Atrazine degradation in an unnamed organism
Subsystem of hp26695 (BioModels MODEL2404260001), a genome-scale metabolic model of an unnamed organism. It holds 1 reaction and 7 genes.
The model assigns no subsystems; reactions are grouped by the KEGG pathway of their KEGG reaction, so a group may be only a fragment of its pathway.

1. Urease (UREA), EC 3.5.1.5
   H2O + 2 H+ + Urea => CO2 + 2 Ammonium  (cytosol)
   Genes: ureH [HP0067] and ureG [HP0068] and ureF [HP0069] and ureE [HP0070] and ureI [HP0071] and ureB [HP0072] and ureA [HP0073]

Genes: ureH, ureG, ureF, ureE, ureI, ureB, ureA